3,5,3',4',5'-pentamethoxystilbene
Homo sapiens, Comparative Toxicogenomics Database, MeSH C494914

3,5,3',4',5'-pentamethoxystilbene results in decreased expression of protein:
- CCND1, CCND3, CCNE1, CDK2, CDK6 (PMID 19916542)
- SNAI1 (PMID 23921149)

3,5,3',4',5'-pentamethoxystilbene results in increased expression of protein:
- CDKN1A, CDKN1B, CDKN2A, CDKN2B, TP53 (PMID 19916542)
- CDH1 (PMID 23921149)

3,5,3',4',5'-pentamethoxystilbene results in increased expression of mRNA:
- CDKN1A, CDKN1B, CDKN2A, CDKN2B (PMID 19916542)

Interactions in context:
- [3,5,3',4',5'-pentamethoxystilbene results in decreased activity of CDK4 protein] which results in decreased phosphorylation of RB1 protein (PMID 19916542)
- 3,5,3',4',5'-pentamethoxystilbene results in decreased expression of and results in decreased activity of CDK4 protein (PMID 19916542)
- 3,5,3',4',5'-pentamethoxystilbene results in decreased phosphorylation of and results in decreased activity of MAPK1 protein (PMID 19916542)
- 3,5,3',4',5'-pentamethoxystilbene results in decreased phosphorylation of and results in decreased activity of MAPK3 protein (PMID 19916542)
